Gal-1->2-(GlcUA-1->2)-Man-1->3-Gal (cpd24020) in ModelSEED biochemistry

formula C26H43O21, charge -1, mass 694.0; SMILES CC1O[C@H](CO)[C@H](O)[C@H](O[C@H]2O[C@H](CO)[C@@H](O)[C@H](O[C@@H]3O[C@H](CO)[C@H](O)[C@H](CO)[C@H]3O)[C@@H]2O[C@@H]2O[C@H](C(=O)[O-])[C@H](O)[C@H](O)[C@H]2O)[C@H]1O; InChIKey HBFCQCVCIACQED-XRRDPRORSA-M

Synonyms: Gal-alpha(1->3)-[GlcA-beta(1->2)-Man]-alpha(1->3)-Gal

MetaCyc CPD-13740

Formed in:
- H2O => Gal-1->2-(GlcUA-1->2)-Man-1->3-Gal (rxn18002, EC 3.2.1.87)
- H2O [inside] + ATP [inside] + Gal-1->2-(GlcUA-1->2)-Man-1->3-Gal [outside] => ADP [inside] + Phosphate [inside] + H+ [inside] + Gal-1->2-(GlcUA-1->2)-Man-1->3-Gal [inside] (rxn18547, EC 3.6.3.18)